Carbon Tetrachloride
Chironomus tentans, Comparative Toxicogenomics Database, MeSH D002251

Carbon Tetrachloride results in increased expression of mRNA:
- HBA, HBB, HSC70 (PMID 16624371)

Carbon Tetrachloride results in decreased expression of mRNA:
- HSP70 (PMID 16624371)
